MNXR204674: reaction in the MetaNetX namespace

Reaction: But-2-enoyl-[acyl-carrier protein] + NADPH = Butyryl-ACP (n-C4:0ACP) + NADP(+)
Not balanced or not checked.
Compounds:
- But-2-enoyl-[acyl-carrier protein] (MNXM1563923; vmhM:but2eACP), C15H25N2O8PS*, charge -1, SMILES [*]OP(=O)([O-])OCC(C)(C)C(O)C(=O)NCCC(=O)NCCSC(=O)C=CC
- NADPH (MNXM738702; chebi:57783), C21H26N7O17P3, charge -4, SMILES NC(=O)C1=CN([C@@H]2O[C@H](COP(=O)([O-])OP(=O)([O-])OC[C@H]3O[C@@H](N4C=NC5=C4N=CN=C5N)[C@H](OP(=O)([O-])[O-])[C@@H]3O)[C@@H](O)[C@H]2O)C=CC1
- Butyryl-ACP (n-C4:0ACP) (MNXM1563924; vmhM:butACP), C15H27N2O8PS*, charge -1, SMILES [*]OP(=O)([O-])OCC(C)(C)C(O)C(=O)NCCC(=O)NCCSC(=O)CCC
- NADP(+) (MNXM5; chebi:58349), C21H25N7O17P3, charge -3, SMILES NC(=O)C1=CC=C[N+]([C@@H]2O[C@H](COP(=O)([O-])OP(=O)([O-])OC[C@H]3O[C@@H](N4C=NC5=C4N=CN=C5N)[C@H](OP(=O)([O-])[O-])[C@@H]3O)[C@@H](O)[C@H]2O)=C1

The same reaction in each source database:
- VMH EAR40y: Nicotinamide adenine dinucleotide phosphate - reduced + h + But-2-enoyl-[acyl-carrier protein] => Nicotinamide adenine dinucleotide phosphate + Butyryl-ACP (n-C4:0ACP)
